MNXR137485: Cyclopropylation-1-for-alpha-meroacid-1

Reaction: alpha-meroacyl-1-ACP-2-cyclopropane-rings + 2 S-adenosyl-L-homocysteine = 2 S-adenosyl-L-methionine + cis-21-cis-37--C52oyl-ACP
Not balanced or not checked.
Compounds:
- alpha-meroacyl-1-ACP-2-cyclopropane-rings (MNXM10672; seedM:cpd16905)
- S-adenosyl-L-homocysteine (MNXM1102167; chebi:57856), C14H20N6O5S, charge 0, SMILES NC1=NC=NC2=C1N=CN2[C@@H]1O[C@H](CSCC[C@H]([NH3+])C(=O)[O-])[C@@H](O)[C@H]1O
- S-adenosyl-L-methionine (MNXM1363767; chebi:59789), C15H23N6O5S, charge 1, SMILES C[S+](CC[C@H]([NH3+])C(=O)[O-])C[C@H]1O[C@@H](N2C=NC3=C2N=CN=C3N)[C@H](O)[C@@H]1O
- cis-21-cis-37--C52oyl-ACP (MNXM8427; seedM:cpd16924)

The same reaction in each source database:
- ModelSEED rxn13441 (Cyclopropylation-1-for-alpha-meroacid-1; CY1AMER1): 2 S-Adenosyl-L-methionine + cis-21-cis-37--C52oyl-ACP = 2 S-Adenosyl-homocysteine + 2 H+ + alpha-meroacyl-1-ACP-2-cyclopropane-rings
